41 reactions in ModelSEED biochemistry, ordered through shared intermediates.

1. Palmitoyl-CoA hydrolase (rxn00943): H2O + Palmitoyl-CoA => CoA + H+ + Palmitate. EC 3.1.2.2, 3.1.2.22; dG'0 -6.7 +/- 1.5 kcal/mol (dGPredictor)
2. Linoleoyl-CoA, hydrogen-donor:oxygen oxidoreductase (rxn06492): O2 + Linoleoyl-CoA + AH2 <=> 2 H2O + gamma-Linolenoyl-CoA + A. EC 1.14.19.3
3. R08181 (rxn11716): H2O + gamma-Linolenoyl-CoA => CoA + H+ + Gamolenic acid. EC 3.1.2.2; dG'0 -6.7 +/- 1.5 kcal/mol (dGPredictor)
4. R07758 (rxn07572): H+ + Malonyl-CoA + Palmitoyl-CoA <=> CoA + CO2 + 3-Oxostearoyl-CoA. EC 2.3.1.-, 2.3.1.199
5. R07759 (rxn07573): NADPH + H+ + 3-Oxostearoyl-CoA <=> NADP + 3-Hydroxystearoyl-CoA. EC 1.1.1.-; dG'0 -6.3 +/- 0.3 kcal/mol (eQuilibrator)
6. R07760 (rxn07574): 3-Hydroxystearoyl-CoA <=> H2O + (2E)-Octadecenoyl-CoA. EC 4.2.1.-; dG'0 0.6 +/- 0.4 kcal/mol (eQuilibrator)
7. R07761 (rxn07575): NADPH + H+ + (2E)-Octadecenoyl-CoA => NADP + strcoa. EC 1.3.1.-, 1.3.1.38, 1.3.1.93; dG'0 -15.5 +/- 0.4 kcal/mol (eQuilibrator)
8. Stearoyl-CoA hydrolase (rxn08444): H2O + strcoa => CoA + H+ + ocdca. EC 3.1.2.2; dG'0 -6.7 +/- 1.5 kcal/mol (dGPredictor)
9. R07762 (rxn07576): H+ + hexadecanoyl-acp + Malonyl-acyl-carrierprotein- <=> CO2 + ACP + 3-Oxostearoyl-[acp]. EC 2.3.1.-, 2.3.1.179, 2.3.1.41
10. R07763 (rxn07577): NADPH + H+ + 3-Oxostearoyl-[acp] <=> NADP + 3-Hydroxystearoyl-[acp]. EC 1.1.1.100
11. R07764 (rxn07578): 3-Hydroxystearoyl-[acp] <=> H2O + (2E)-Octadecenoyl-[acp]. EC 4.2.1.-
12. R07765 (rxn07579): NADH + (2E)-Octadecenoyl-[acp] <=> NAD + Stearoyl-[acyl-carrier protein]. EC 1.3.1.-, 1.3.1.9
13. Acyl-[acyl-carrier-protein],hydrogen-donor:oxygen oxidoreductase (rxn06369): O2 + AH2 + Stearoyl-[acyl-carrier protein] <=> 2 H2O + 3 H+ + A + Octadecenoyl-ACP. EC 1.14.19.2
14. R07933 (rxn07723): O2 + AH2 + alpha-Linolenoyl-CoA <=> 2 H2O + A + Stearidonoyl-CoA. EC 1.14.19.3
15. R07935 (rxn07725): (6Z,9Z,12Z,15Z,18Z,21Z)-3-Hydroxytetracosahexa-6,9,12,15,18,21- enoyl-CoA <=> H2O + (2E,6Z,9Z,12Z,15Z,18Z,21Z)-Tetracosahepta-2,6,9,12,15,18,21-enoyl- CoA. EC 4.2.1.-; dG'0 0.6 +/- 0.4 kcal/mol (eQuilibrator)
16. R07934 (rxn07724): FADH2 + (2E,6Z,9Z,12Z,15Z,18Z,21Z)-Tetracosahepta-2,6,9,12,15,18,21-enoyl- CoA => FAD + (6Z,9Z,12Z,15Z,18Z,21Z)-Tetracosahexaenoyl-CoA. EC 1.3.3.6
17. R07936 (rxn07726): NAD + (6Z,9Z,12Z,15Z,18Z,21Z)-3-Hydroxytetracosahexa-6,9,12,15,18,21- enoyl-CoA <=> NADH + H+ + (6Z,9Z,12Z,15Z,18Z,21Z)-3-Oxotetracosahexa-6,9,12,15,18,21-enoyl-CoA. EC 1.1.1.211; dG'0 6.4 +/- 0.3 kcal/mol (eQuilibrator)
18. R07937 (rxn07727): Acetyl-CoA + (4Z,7Z,10Z,13Z,16Z,19Z)-Docosahexaenoyl-CoA <=> CoA + (6Z,9Z,12Z,15Z,18Z,21Z)-3-Oxotetracosahexa-6,9,12,15,18,21-enoyl-CoA. EC 2.3.1.16; dG'0 7.4 +/- 0.4 kcal/mol (eQuilibrator)
19. R07951 (rxn07741): (6Z,9Z,12Z,15Z,18Z)-3-Hydroxytetracosapenta-6,9,12,15,18-enoyl-CoA <=> H2O + (2E,6Z,9Z,12Z,15Z,18Z)-Tetracosahexa-2,6,9,12,15,18-enoyl-CoA. EC 4.2.1.-; dG'0 0.6 +/- 0.4 kcal/mol (eQuilibrator)
20. R07950 (rxn07740): FADH2 + (2E,6Z,9Z,12Z,15Z,18Z)-Tetracosahexa-2,6,9,12,15,18-enoyl-CoA => FAD + (6Z,9Z,12Z,15Z,18Z)-Tetracosapentaenoyl-CoA. EC 1.3.3.6
21. R07952 (rxn07742): NAD + (6Z,9Z,12Z,15Z,18Z)-3-Hydroxytetracosapenta-6,9,12,15,18-enoyl-CoA <=> NADH + H+ + (6Z,9Z,12Z,15Z,18Z)-3-Oxotetracosapenta-6,9,12,15,18-enoyl-CoA. EC 1.1.1.211; dG'0 6.4 +/- 0.3 kcal/mol (eQuilibrator)
22. R07953 (rxn07743): Acetyl-CoA + (4Z,7Z,10Z,13Z,16Z)-Docosapentaenoyl-CoA <=> CoA + (6Z,9Z,12Z,15Z,18Z)-3-Oxotetracosapenta-6,9,12,15,18-enoyl-CoA. EC 2.3.1.16; dG'0 7.4 +/- 0.4 kcal/mol (eQuilibrator)
23. Icosanoyl-CoA hydrolase (rxn11710): H2O + Icosanoyl-CoA => CoA + H+ + Arachidic acid. EC 3.1.2.2; dG'0 -6.7 +/- 1.5 kcal/mol (dGPredictor)
24. Linoleoyl-CoA hydrolase (rxn11712): H2O + Linoleoyl-CoA => CoA + H+ + Linoleate. EC 3.1.2.-, 3.1.2.2; dG'0 -6.7 +/- 1.5 kcal/mol (dGPredictor)
25. R08178 (rxn11713): H2O + alpha-Linolenoyl-CoA => CoA + H+ + Linolenate. EC 3.1.2.2; dG'0 -6.7 +/- 1.5 kcal/mol (dGPredictor)
26. R08179 (rxn11714): H2O + (5Z,8Z,11Z,14Z,17Z)-Icosapentaenoyl-CoA => CoA + H+ + Eicosapentaenoic acid. EC 3.1.2.2; dG'0 -6.7 +/- 1.5 kcal/mol (dGPredictor)
27. R08180 (rxn11715): H2O + (4Z,7Z,10Z,13Z,16Z,19Z)-Docosahexaenoyl-CoA => CoA + H+ + Docosahexaenoic acid. EC 3.1.2.2; dG'0 -6.7 +/- 1.5 kcal/mol (dGPredictor)
28. R08182 (rxn11717): H2O + 8,11,14-Icosatrienoyl-CoA => CoA + H+ + 8,11,14-Icosatrienoate. EC 3.1.2.2; dG'0 -6.7 +/- 1.5 kcal/mol (dGPredictor)
29. R08183 (rxn11718): H2O + Arachidonyl-CoA => CoA + H+ + Arachidonate. EC 3.1.2.2; dG'0 -6.7 +/- 1.5 kcal/mol (dGPredictor)
30. R08184 (rxn11719): H2O + Behenoyl-CoA => CoA + H+ + Docosanoate. EC 3.1.2.-; dG'0 -6.7 +/- 1.5 kcal/mol (dGPredictor)
31. R08185 (rxn11720): H2O + Lignoceroyl-CoA => CoA + H+ + tetracosanoate. EC 3.1.2.-; dG'0 -6.7 +/- 1.5 kcal/mol (dGPredictor)
32. R08186 (rxn11721): H2O + Icosenoyl-CoA => CoA + H+ + Icosenoic acid. EC 3.1.2.-; dG'0 -6.7 +/- 1.5 kcal/mol (dGPredictor)
33. R08187 (rxn11722): H2O + Docosenoyl-CoA => CoA + H+ + Erucic acid. EC 3.1.2.-; dG'0 -6.7 +/- 1.5 kcal/mol (dGPredictor)
34. R08188 (rxn11723): H2O + Nervonoyl-CoA => CoA + H+ + Nervonic acid. EC 3.1.2.-; dG'0 -6.7 +/- 1.5 kcal/mol (dGPredictor)
35. R08189 (rxn11724): H2O + (7Z,10Z,13Z,16Z,19Z)-Docosapentaenoyl-CoA => CoA + H+ + Docosapentaenoic acid. EC 3.1.2.-; dG'0 -6.7 +/- 1.5 kcal/mol (dGPredictor)
36. R08190 (rxn11725): H2O + (11Z,14Z)-Icosadienoyl-CoA => CoA + H+ + Icosadienoic acid. EC 3.1.2.-; dG'0 -6.7 +/- 1.5 kcal/mol (dGPredictor)
37. R08191 (rxn11726): H2O + (7Z,10Z,13Z,16Z)-Docosatetraenoyl-CoA => CoA + H+ + Adrenic acid. EC 3.1.2.-; dG'0 -6.7 +/- 1.5 kcal/mol (dGPredictor)
38. R08192 (rxn11727): H2O + (11Z,14Z,17Z)-Icosatrienoyl-CoA => CoA + H+ + ETA. EC 3.1.2.-; dG'0 -6.7 +/- 1.5 kcal/mol (dGPredictor)
39. R08273 (rxn11801): H2O + (13Z,16Z)-Docosadi-13,16-enoyl-CoA => CoA + H+ + 13,16-Docosadienoic acid. EC 3.1.2.-; dG'0 -6.7 +/- 1.5 kcal/mol (dGPredictor)
40. Oleoyl-CoA hydrolase (rxn11711): H2O + Oleoyl-CoA => CoA + H+ + Oleate. EC 3.1.2.-, 3.1.2.2; dG'0 -6.7 +/- 1.5 kcal/mol (dGPredictor)
41. steroyl-CoA,hydrogen-donor:oxygen oxidoreductase (rxn14024): O2 + 2 H+ + strcoa + 2 Ferrocytochrome b5 <=> 2 H2O + Oleoyl-CoA + 2 Ferricytochrome b5. EC 1.14.19.1

The KEGG pathway above is Biosynthesis of unsaturated fatty acids.